decanoic acid
Bombyx mori, Comparative Toxicogenomics Database, MeSH C031071

Effects on cell and tissue processes:
- decanoic acid results in increased response to odorant, in Arthropod Antennae (PMID 10667991)
